# yapsin 1/2
KEGG ortholog K06009
Symbol: YPS1_2
EC: 3.4.23.41

Pathways
  MAPK signaling pathway - yeast (map04011)

Functional classification
  KEGG Orthology (KO) > Brite Hierarchies > Protein families: metabolism > Peptidases and inhibitors
  KEGG Orthology (KO) > Brite Hierarchies > Protein families: genetic information processing > Chaperones and folding catalysts
  KEGG Orthology (KO) > Brite Hierarchies > Protein families: signaling and cellular processes > Glycosylphosphatidylinositol (GPI)-anchored proteins
  Enzymes > 3. Hydrolases > 3.4  Acting on peptide bonds (peptidases) > 3.4.23  Aspartic endopeptidases > 3.4.23.41  yapsin 1
  Peptidases and inhibitors > Aspartic peptidases > Family A1: pepsin family
  Chaperones and folding catalysts > Intramolecular chaperones > Other peptidases
  Glycosylphosphatidylinositol (GPI)-anchored proteins > Enzymes

Genes in model organisms
  Saccharomyces cerevisiae (budding yeast): MKC7, YPS1

References
  Olsen V et al. Cleavage efficiency of the novel aspartic protease yapsin 1 (Yap3p) enhanced for substrates with arginine residues flanking the P1 site: correlation with electronegative active-site pockets predicted by molecular modeling. Biochemistry 37:2768-77 (1998) PMID:9485427
  Copley KS et al. Expression, processing and secretion of a proteolytically-sensitive insect diuretic hormone by Saccharomyces cerevisiae requires the use of a yeast strain lacking genes encoding the Yap3 and Mkc7 endoproteases found in the secretory pathway. Biochem J 330 ( Pt 3):1333-40 (1998) PMID:9494104
  Krysan DJ et al. Yapsins are a family of aspartyl proteases required for cell wall integrity in Saccharomyces cerevisiae. Eukaryot Cell 4:1364-74 (2005) doi:10.1128/EC.4.8.1364-1374.2005
